Compound: (14E)-Hexadec-14-enoyl-CoA
KEGG compound C20996

[Reactions]
Palmitoyl-CoA + 2 Ferrocytochrome b5 + Oxygen + 2 H+ <=> (14E)-Hexadec-14-enoyl-CoA + 2 Ferricytochrome b5 + 2 H2O (R11011, EC 1.14.19.32)
